Candidate Homo sapiens genes, from OCR of the figure and alias matching: ID3, ID4, ID1, ID2
Candidate Mus musculus genes, from OCR of the figure and alias matching: Id3, Id4, Id1, Id2, oh

Caption: MDA = malondialdehyde; 4-HNE = 4-hydroxy-2-nonenal; AhR = aryl hydrocarbon receptor.
Paper: Untargeted metabolomics of colonic digests reveals kynurenine pathway metabolites, dityrosine and 3-dehydroxycarnitine as red versus white meat discriminating metabolites. Caroline Rombouts, et al. Sci Rep. 2017;7:42514. PMC5307356, F6
Pathway figure: Untargeted metabolomics of colonic digests reveals kynurenine pathway metabolites, dityrosine and 3-dehydroxycarnitine as red versus white meat discriminating metabolites
